EC 2.4.1.336: monoglucosyldiacylglycerol synthase (BRENDA)
Reaction: UDP-alpha-D-glucose + a 1,2-diacyl-sn-glycerol = UDP + a 1,2-diacyl-3-O-(beta-D-glucopyranosyl)-sn-glycerol
Class: Transferases > Glycosyltransferases > Hexosyltransferases
Synonyms: all3944, beta-monoglucosyldiacylglycerol synthase, MGD1, MgdA, MGS, monoglucosyldiacylglycerol synthase, Sll1377, UDP-glucose:1,2-diacylglycerol 3-beta-D-glucosyltransferase
KEGG pathways: Glycerolipid metabolism
MetaCyc pathways: alpha-diglucosyldiacylglycerol biosynthesis; galactolipid biosynthesis II; type I lipoteichoic acid biosynthesis (S. aureus); type IV lipoteichoic acid biosynthesis (S. pneumoniae)

Protein:
- Trichormus variabilis, Anabaena sp., Anabaena sp. PCC 7120 [Sato 1982, Awai 2006]
- MGD1 (O81770); Arabidopsis thaliana [Yuzawa 2014]
- mgs (Q93P60); Acholeplasma laidlawii [Arioez 2014, Ge 2014]
- sll1377 (P74165); Synechocystis sp. [Shimojima 2009, Awai 2006]
- sll1377 (P74165) (sll1377 (P74165): gene sll1377); Synechocystis sp. [Selao 2014]

Natural substrates and products:
- production of the intermediate precursor monoglucosyldiacylglycerol, by monoglucosyldiacylglycerol synthase; Synechocystis sp. [Selao 2014]
- UDP-alpha-D-glucose + 1,2-dipalmitoyl-sn-glycerol -> UDP + 1,2-dipalmitoyl-3-O-(beta-D-glucopyranosyl)-sn-glycerol (about 20% of the activity with 1-oleoyl-2-palmitoyl-sn-glycerol); Anabaena sp., Synechocystis sp., Anabaena sp. PCC 7120 [Awai 2006]
- UDP-alpha-D-glucose + 1-oleoyl-2-palmitoyl-sn-glycerol -> UDP + 1-oleoyl-2-palmitoyl-3-O-(beta-D-glucopyranosyl)-sn-glycerol; Anabaena sp., Synechocystis sp., Anabaena sp. PCC 7120 [Awai 2006]
- UDP-glucose + 1,2-diacyl-sn-glycerol -> UDP + 1,2-diacyl-3-O-(beta-D-glucopyranosyl)-sn-glycerol; Synechocystis sp., Acholeplasma laidlawii [Selao 2014, Arioez 2014]

Substrates and products:
- no substrate: UDP-alpha-D-galactose; Anabaena sp., Synechocystis sp., Anabaena sp. PCC 7120 [Awai 2006]
- UDPglucose + 1,2-diacylglycerol -> UDP + 3-D-glucosyl-1,2-diacylglycerol; Trichormus variabilis [Sato 1982]
- UDPglucose + 1,2-dipalmitoylglycerol -> UDP + 3-D-glucosyl-1,2-dipalmitoylglycerol; Trichormus variabilis [Sato 1982]
- UDPglucose + 1-oleoyl-2-palmitoylglycerol -> UDP + 3-D-glucosyl-1-oleoyl-2-palmitoylglycerol; Trichormus variabilis [Sato 1982]
- UDPglucose + 1-stearoyl-2-palmitoylglycerol -> UDP + 3-D-glucosyl-1-stearoyl-2-palmitoylglycerol; Trichormus variabilis [Sato 1982]

Metals and ions:
- Mg2+ (required, maximal activity at 20 mM MgCl2); Trichormus variabilis [Sato 1982]
- Mg2+ (required. In absence of Mg2+, enzyme shows 12.4% of maximum activity); Synechocystis sp. [Awai 2006]

Activators (+):
- isoform Sll1377 shows temperature-dependent activation, whereas the Sll1377 protein level remains unchanged; Synechocystis sp. [Shimojima 2009]
- sulfoquinovosyldiacylglycerol (7fold stimulation by 40 mol% in mixed micelles); Synechocystis sp. [Selao 2014]
- sulfoquinovosyldiacylglycerol (potently stimulates the enzyme activity); Synechocystis sp. [Selao 2014]

Inhibitors (-):
- digalactosyldiacylglycerol (inhibition by the final products of galactolipid synthesis); Synechocystis sp. [Selao 2014]
- EDTA; Trichormus variabilis [Sato 1982]
- monogalactosyldiacylglycerol (inhibition by the final products of galactolipid synthesis); Synechocystis sp. [Selao 2014]

KM:
- 0.045 mM for UDPglucose; Trichormus variabilis [Sato 1982]

Function:
- metabolism (the enzyme is involved in the lipid synthesis in Synechocystis, pathway overview); Synechocystis sp. [Selao 2014]
- physiological function (functional expression of MGD1 in Synechocystis sp. to obtain a viable monoglucosyldiacylglycerol-deficient mutant of the cyanobacterium. Monoglucosyldiacylglycerol is not essential for its growth and photosynthesis under a set of normal growth conditions when monogalactosyldiacylglycerol is adequately supplied by the Arabidopsis monogalactosyldiacylglycerol synthase. The mutant has healthy thylakoidmembranes and normal pigment content. The membrane lipid composition of the mutant is similar to wild-type except for lack of monoglucosyldiacylglycerol and a slight increase in the level of phosphatidylglycerol at both normal and low temperatures.The ratio of unsaturated fatty acids in monogalactosyldiacylglycerol and digalactosyldiacylglycerol is reduced in the mutant compared with wild-type. The growth of the mutant is indistinguishable with that of wild-type at normal growth temperature, it is markedly retarded at low temperature); Arabidopsis thaliana [Yuzawa 2014]
- physiological function (membrane protein monoglucosyldiacylglycerol synthase MGS is responsible for the creation of intracellular membranes when overexpressed in Escherichia coli. During 22 h of MGS induction, the lipid/protein ratio increases by 38% in MGS-expressing cells compared to control cells. Unsaturation levels remain constant for MGS cells (about 62%) but significantly decrease in control cells (from 61% to 36%). Cyclopropanated fatty acid content is lower in MGS producing cells while control cells have an increased cyclopropanation activity. Among all lipids, phosphatidylethanolamine is the most affected species in terms of cyclopropanation); Acholeplasma laidlawii [Arioez 2014]
- physiological function (role of enzyme MGS protein on stress regulation and cyclopropane fatty acid synthase activity. The fatty acid composition changes in enzyme MGS-overexpressing cells, overview); Acholeplasma laidlawii [Arioez 2014]
- physiological function (synthesis of monogalactosyldiacylglycerol and digalactosyldiacylglycerol, the major membrane lipids in cyanobacteria, begins with production of the intermediate precursor monoglucosyldiacylglycerol, by monoglucosyldiacylglycerol synthase); Synechocystis sp. [Selao 2014]
- physiological function enzyme binds to the membrane in a fairly upright manner, mainly by residues in the N-terminal domain, and in a way that induces local enrichment of anionic lipids and a local curvature deformation. Several MGS variants resulting from substitution of residues in the membrane anchoring segment are still able to generate vesicles when heterologously expressed in Escherichia coli, regardless of enzymatic activity; Acholeplasma laidlawii [Ge 2014]

Localisation:
- chloroplast; Arabidopsis thaliana [Yuzawa 2014]
- membrane; Trichormus variabilis, Acholeplasma laidlawii [Sato 1982, Arioez 2014]
- membrane (integral membrane protein); Synechocystis sp. [Selao 2014]
- membrane (plasma and thylakoid membranes); Synechocystis sp. [Selao 2014]
- membrane (predominant localisation); Synechocystis sp. [Shimojima 2009]
- membrane enzyme binds to the membrane in a fairly upright manner, mainly by residues in the N-terminal domain, and in a way that induces local enrichment of anionic lipids and a local curvature deformation; Acholeplasma laidlawii [Ge 2014]
- plasma membrane; Synechocystis sp. [Selao 2014]
- thylakoid (membrane); Synechocystis sp. [Selao 2014]
- thylakoid membrane; Synechocystis sp. [Selao 2014]

Variants:
- D147Q (mutation significantly reduces the activity and blocks temperature-dependent activation); Synechocystis sp. [Shimojima 2009]
- D200A (mutation significantly reduces the activity and blocks temperature-dependent activation); Synechocystis sp. [Shimojima 2009]
- deletion of 9, 19 or 29 amino acids of the C-terminal tail destroys the activity in vitro. The ability to generate internal vesicles is dirupted in mutants lacking 19 and 29 amino acids; Acholeplasma laidlawii [Ge 2014]
- K67A/R70A mutation in the binding alpha helix, activity is dramatically reduced or even abolished, mutant is able to generate internal vesicles; Acholeplasma laidlawii [Ge 2014]
- K67A/R70A/R83A/K84A mutation in the binding alpha helix, activity is dramatically reduced or even abolished, mutant is able to generate internal vesicles; Acholeplasma laidlawii [Ge 2014]
- K76A/R77A mutation in the binding alpha helix, activity is dramatically reduced or even abolished, mutant is able to generate internal vesicles; Acholeplasma laidlawii [Ge 2014]
- L62A/V63A/V66A mutation in the binding alpha helix, activity is dramatically reduced or even abolished, mutant is able to generate internal vesicles; Acholeplasma laidlawii [Ge 2014]
- R329A (mutation significantly reduces the activity and blocks temperature-dependent activation); Synechocystis sp. [Shimojima 2009]
- R331A (mutation significantly reduces the activity and blocks temperature-dependent activation); Synechocystis sp. [Shimojima 2009]
- R63A/K64A mutation in the binding alpha helix, activity is dramatically reduced or even abolished, mutant is able to generate internal vesicles; Acholeplasma laidlawii [Ge 2014]
- R80A/K81A mutation in the binding alpha helix, mutant is active and able to generate internal vesicles.; Acholeplasma laidlawii [Ge 2014]
- R83A/K84A mutation in the binding alpha helix, activity is dramatically reduced or even abolished, mutant is able to generate internal vesicles; Acholeplasma laidlawii [Ge 2014]
- R83A/K84A mutation in the binding alpha helix, mutant is active and able to generate internal vesicles; Acholeplasma laidlawii [Ge 2014]

pH optimum:
- 7; Trichormus variabilis [Sato 1982]
- 8 (assay at); Synechocystis sp. [Selao 2014]

pH range:
- 5-8.7 (pH 5.0: about 45% of maximal activity, pH 8.7: about 50% of maximal activity); Trichormus variabilis [Sato 1982]

Temperature optimum:
- 30 °C (assay at); Synechocystis sp. [Selao 2014]
- 45 °C; Trichormus variabilis [Sato 1982]

Temperature range:
- 28-55 °C (28°C: 50% of maximal activity, 55°C: 35% of maximal activity); Trichormus variabilis [Sato 1982]

Storage:
- -80°C, stable for at least 2 months, crude enzyme extract; Trichormus variabilis [Sato 1982]

Crystal structure:
- structural model displays the characteristic double Rossmann fold of the GT-B superfamily, with the active site located in the cleft between the two domains. The C-terminal tail stretches back to and interacts with the N domain, perhaps acting as a tether that maintains close contacts between the two domains; Acholeplasma laidlawii [Ge 2014]

Cloning:
- expression in Escherichia coli; Anabaena sp., Synechocystis sp., Acholeplasma laidlawii [Awai 2006, Selao 2014, Arioez 2014]
- expression in Synechocystis sp.; Arabidopsis thaliana [Yuzawa 2014]
- recombinant overexpression in Escherichia coli strain BL21-AI membranes resulting in an upregulated phospholipid synthesis and vesiculation, acyl chain ordering of lipids during enzyme MGS production, overview; Acholeplasma laidlawii [Arioez 2014]

Purification:
- native enzyme from membranes fraction by ultracentrifugation; Synechocystis sp. [Selao 2014]

Names used:
- all3944; Anabaena sp. [Awai 2006]
- beta-monoglucosyldiacylglycerol synthase; Anabaena sp., Synechocystis sp. [Awai 2006]
- MGD1; Arabidopsis thaliana [Yuzawa 2014]
- MgdA; Synechocystis sp. [Selao 2014]
- MGS; Synechocystis sp., Acholeplasma laidlawii [Selao 2014, Arioez 2014]
- monoglucosyldiacylglycerol synthase; Synechocystis sp., Acholeplasma laidlawii [Selao 2014, Arioez 2014]
- Sll1377; Synechocystis sp. [Shimojima 2009, Selao 2014]
- UDP-glucose:1,2-diacylglycerol 3-beta-D-glucosyltransferase; Synechocystis sp. [Selao 2014]

References:
[Sato 1982] Sato, N.; Murata, N. Lipid biosynthesis in the blue-green alga (cyanobacterium), Anabaena variabilis III. UDPglucose:diacylglycerol glucosyltransferase activity in vitro (1982), Plant Cell Physiol., 23, 1115-1120.
[Shimojima 2009] Shimojima, M.; Tsuchiya, M.; Ohta, H. Temperature-dependent hyper-activation of monoglucosyldiacylglycerol synthase is post-translationally regulated in Synechocystis sp. PCC 6803 (2009), FEBS Lett., 583, 2372-2376.
[Yuzawa 2014] Yuzawa, Y.; Shimojima, M.; Sato, R.; Mizusawa, N.; Ikeda, K.; Suzuki, M.; Iwai, M.; Hori, K.; Wada, H.; Masuda, S.; Ohta, H. Cyanobacterial monogalactosyldiacylglycerol-synthesis pathway is involved in normal unsaturation of galactolipids and low-temperature adaptation of Synechocystis sp. PCC 6803 (2014), Biochim. Biophys. Acta, 1841, 475-483.
[Awai 2006] Awai, K.; Kakimoto, T.; Awai, C.; Kaneko, T.; Nakamura, Y.; Takamiya, K.; Wada, H.; Ohta, H. Comparative genomic analysis revealed a gene for monoglucosyldiacylglycerol synthase, an enzyme for photosynthetic membrane lipid synthesis in cyanobacteria (2006), Plant Physiol., 141, 1120-1127.
[Selao 2014] Selao, T.; Zhang, L.; Ariöz, C.; Wieslander, A.; Norling, B. Subcellular localization of monoglucosyldiacylglycerol synthase in Synechocystis sp. PCC6803 and its unique regulation by lipid environment (2014), PLoS ONE, 9, e88153.
[Arioez 2014] Arioez, C.; Goetzke, H.; Lindholm, L.; Eriksson, J.; Edwards, K.; Daley, D.O.; Barth, A.; Wieslander, A. Heterologous overexpression of a monotopic glucosyltransferase (MGS) induces fatty acid remodeling in Escherichia coli membranes (2014), Biochim. Biophys. Acta, 1838, 1862-1870.
[Ge 2014] Ge, C.; Gomez-Llobregat, J.; Skwark, M.J.; Ruysschaert, J.M.; Wieslander, A.; Linden, M. Membrane remodeling capacity of a vesicle-inducing glycosyltransferase (2014), FEBS J., 281, 3667-3684.